MYLK3 (myosin light chain kinase 3)
Signalling relations curated in SPIKE. Organism: Homo sapiens.

- Member of: MYLKs (family)
- Interacts with: PIK3R1 [PMID 17474147]; GRB2 [PMID 17474147]; NCK1 [PMID 17474147]